ZDB-PUB-070122-30
GO-CAM causal activity model. Organism: Danio rerio.
Gene products: lef1, tcf7, tcf7l1a, tcf7l1b, zic2b, zic5

Activities:
1. regulation of transcription by RNA polymerase II
   input: zic2b [PMID 17215296]
   is causally upstream of step 2 (zic2b activity) [mutant phenotype: PMID 17215296]
2. activity of zic2b [genetic interaction, mutant phenotype: PMID 17215296]
   is causally upstream of or within step 3 (cell population proliferation) [genetic interaction, mutant phenotype: PMID 17215296]
3. cell population proliferation
   occurs in: midbrain [PMID 17215296]
4. regulation of transcription by RNA polymerase II
   input: zic2b [PMID 17215296]
   is causally upstream of step 5 (zic2b activity) [mutant phenotype: PMID 17215296]
5. activity of zic2b [genetic interaction, mutant phenotype: PMID 17215296]
   is causally upstream of or within step 6 (cell population proliferation) [genetic interaction, mutant phenotype: PMID 17215296]
6. cell population proliferation
   occurs in: midbrain [PMID 17215296]
7. regulation of transcription by RNA polymerase II
   input: zic2b [PMID 17215296]
   is causally upstream of step 8 (zic2b activity) [mutant phenotype: PMID 17215296]
8. activity of zic2b [genetic interaction, mutant phenotype: PMID 17215296]
   is causally upstream of or within step 9 (cell population proliferation) [genetic interaction, mutant phenotype: PMID 17215296]
9. cell population proliferation
   occurs in: midbrain [PMID 17215296]
10. regulation of transcription by RNA polymerase II
   input: zic2b [PMID 17215296]
   is causally upstream of step 11 (zic2b activity) [mutant phenotype: PMID 17215296]
11. activity of zic2b [genetic interaction, mutant phenotype: PMID 17215296]
   is causally upstream of or within step 12 (cell population proliferation) [genetic interaction, mutant phenotype: PMID 17215296]
12. cell population proliferation
   occurs in: midbrain [PMID 17215296]
13. canonical Wnt signaling pathway
   is causally upstream of step 14 (regulation of transcription by RNA polymerase II) [mutant phenotype: PMID 17215296]
14. regulation of transcription by RNA polymerase II
   input: zic5 [PMID 17215296]
   is causally upstream of step 15 (zic5 activity) [mutant phenotype: PMID 17215296]
15. activity of zic5 [genetic interaction, mutant phenotype: PMID 17215296]
   is causally upstream of or within step 16 (cell population proliferation) [genetic interaction, mutant phenotype: PMID 17215296]
16. cell population proliferation
   occurs in: midbrain [PMID 17215296]
17. canonical Wnt signaling pathway
   is causally upstream of step 18 (regulation of transcription by RNA polymerase II) [mutant phenotype: PMID 17215296]
18. regulation of transcription by RNA polymerase II
   input: zic2b [PMID 17215296]
   is causally upstream of step 19 (zic2b activity) [mutant phenotype: PMID 17215296]
19. activity of zic2b [genetic interaction, mutant phenotype: PMID 17215296]
   is causally upstream of or within step 20 (cell population proliferation) [genetic interaction, mutant phenotype: PMID 17215296]
20. cell population proliferation
   occurs in: midbrain [PMID 17215296]
21. canonical Wnt signaling pathway
   is causally upstream of step 22 (tcf7l1b DNA-binding transcription factor activity, RNA polymerase II-specific) [author statement: PMID 17215296]
22. DNA-binding transcription factor activity, RNA polymerase II-specific, enabled by tcf7l1b [author statement supported by traceable reference: PMID 17215296]
   part of: regulation of transcription by RNA polymerase II [PMID 17215296]
23. canonical Wnt signaling pathway
   is causally upstream of step 24 (tcf7l1a DNA-binding transcription factor activity, RNA polymerase II-specific) [author statement: PMID 17215296]
24. DNA-binding transcription factor activity, RNA polymerase II-specific, enabled by tcf7l1a [author statement supported by traceable reference: PMID 17215296]
   part of: regulation of transcription by RNA polymerase II [PMID 17215296]
25. canonical Wnt signaling pathway
   is causally upstream of step 26 (tcf7 DNA-binding transcription factor activity, RNA polymerase II-specific) [author statement: PMID 17215296]
26. DNA-binding transcription factor activity, RNA polymerase II-specific, enabled by tcf7 [author statement supported by traceable reference: PMID 17215296]
   part of: regulation of transcription by RNA polymerase II [PMID 17215296]
27. canonical Wnt signaling pathway
   is causally upstream of step 28 (lef1 DNA-binding transcription factor activity, RNA polymerase II-specific) [author statement: PMID 17215296]
28. DNA-binding transcription factor activity, RNA polymerase II-specific, enabled by lef1 [author statement supported by traceable reference: PMID 17215296]
   part of: regulation of transcription by RNA polymerase II [PMID 17215296]